4,5-dehydro-L-arginine (cpd32552) in ModelSEED biochemistry

formula C6H13N4O2, charge 1, mass 173.194; SMILES N=C(N)N/C=C/C[C@H]([NH3+])C(=O)O; InChIKey FVSQXMGZDMFDEJ-REJIZHKJSA-O

MetaCyc CPD-18935

Formed in:
- NAD + L-Arginine <=> NADH + H+ + 4,5-dehydro-L-arginine (rxn43899)
Consumed in:
- ATP + 4,5-dehydro-L-arginine + (2S,3R)-2-hydroxy-3-(1H-indol-3-yl)butanoate <=> PPi + AMP + (2R,4E)-2-amino-5-({[(2S,3R)-2-hydroxy-3-(1H-indol-3-yl)butanamido]methanimidoyl}amino)pent-4-enoate (rxn44507)